CACNB2 (Homo sapiens): relations recorded in Comparative Toxicogenomics Database
Gene-to-gene relations here were derived automatically, often by joining two papers through a shared chemical. They need not mean that one gene acts on the other.

CACNB2 has its expression controlled by NOG [PMID 27188386].
CACNB2 is affected by 17beta-estradiol [PMID 21185374]; 2,3,7,8-tetrachlorodibenzodioxine [PMID 20106945]; Aflatoxin B2 alpha [PMID 30157460]; Arsenic Trioxide [PMID 20458559]; CGP 52608 [PMID 28238834]; Licochalcone B [PMID 33647349]; S-(1,2-dichlorovinyl)-L-cysteine [PMID 35811015]; Vincristine [PMID 23649840]; aflatoxin B1 [PMID 30157460]; arsenite(3-) [PMID 23974009]; benzo[a]pyrene [PMID 27901495, 30157460]; bisphenol A [PMID 32387340]; clorgyline [PMID 19691856]; clothianidin [PMID 31626844]; cyclosporin A [PMID 20106945]; dorsomorphin [PMID 27188386]; doxorubicin [PMID 29803840]; entinostat [PMID 27188386]; lipopolysaccharide [PMID 35811015]; mercury dibromide [PMID 27188386]; methylmercury chloride [PMID 28001369]; nickel atom [PMID 25583101]; p-chloromercuribenzoic acid [PMID 26272509, 27188386]; panobinostat [PMID 26272509, 27188386]; paracetamol [PMID 29067470].
CACNB2 is affected by phenylmercury acetate [PMID 26272509, 27188386]; sunitinib [PMID 31533062]; triclosan [PMID 30510588].
CACNB2 is in a complex with RORA.